Working model of the effects of E2 on cell migration
Estrogen Stimulation of Cell Migration Involves Multiple Signaling Pathway Interactions. Yan Li, et al. Endocrinology. 2010 Nov;151(11):5146-5156. PMC2954727, F1

Working model of the effects of E2 on cell migration. This model is a hypothetical construct based on a comprehensive review of the literature and was used as a means of designing and interpreting our experiments. Components of the cell migration signaling pathways are divided into an input phase, a nodal point, and an output phase. This model provides us with a means of integrating the multiple signaling pathways involved in cell migration. In the diagram, we have highlighted the molecules examined in this study in red. Molecules highlighted in blue are upstream kinases or downstream mediators of cell migration not studied in this paper. In this model, E2 transactivates the EGF-R, perhaps through a Gα13 mediated GTP-coupled protein, and at the same time causes the phosphorylation and activation of c-Src. FAK and paxillin form a complex that acts as a nodal point to initiate downstream effects on the Rac-1, PAK-1, and Rho proteins responsible for migration. c-Src plays a central role in phosphorylating paxillin, in transactivation of the EGF-R, and in binding to FAK (). MAPK (ERK1/2) is one of the kinases that phosphorylates and activates paxillin. Downstream, PI-3 kinase activates Akt and VAV2, a guanosine triphosphatase protein exchange factor that is involved in activation of RAC-1. P-130CAS is activated by FAK, which results in the formation of a complex consisting of CRK II, DOCK180, and ELMO. This complex activates RAC-1, leading to activation of PAK-1. MAPK is involved in the regulation of RHO. RAF (MAPK kinase kinase) and MEK (MAPK kinase) are upstream kinases that activate MAPK.

Possible Homo sapiens genes, matched automatically to the figure's text: EGFR, SRC, NODAL, VAV2, RHOA
